Tumor necrosis factor receptor-associated periodic syndrome
KEGG disease H00912
Also called: Familial periodic fever
Category: Immune system disease

The tumor necrosis factor receptor-associated periodic syndrome (TRAPS) is a multisystem auto-inflammatory disorder that is inherited in an autosomal dominant manner. It is characterized by recurrent febrile attacks and localized inflammation in the absence of autoantibodies. Recurrent fever, abdominal pain, myalgia, and arthralgia are the most common manifestations of TRAPS.

Genes:
TNFRSF1A (TNF receptor superfamily member 1A)

Pathways:
TNF signaling pathway (hsa04668)
NF-kappa B signaling pathway (hsa04064)
Necroptosis (hsa04217)

Networks:
TNF signaling (nt06516)
Necroptosis (nt06527)

Drugs:
Canakinumab

Classification:
Human diseases in ICD-11 classification > 04 Diseases of the immune system > Autoinflammatory disorders > 4A60  Monogenic autoinflammatory syndromes
Pathway-based classification of diseases > Signal transduction > nt06516  TNF signaling
Pathway-based classification of diseases > Cellular processes > nt06527  Necroptosis

Cross-references:
ICD-11: 4A60.2
MeSH: C536657
OMIM: 142680

References:
Hull KM et al. The TNF receptor-associated periodic syndrome (TRAPS): emerging concepts of an autoinflammatory disorder. Medicine (Baltimore) 81:349-68 (2002) PMID:12352631 [description, gene]
Rezaei N. TNF-receptor-associated periodic syndrome (TRAPS): an autosomal dominant multisystem disorder. Clin Rheumatol 25:773-7 (2006) PMID:16447098 [description, gene]
Jesus AA et al. TNF receptor-associated periodic syndrome (TRAPS): description of a novel TNFRSF1A mutation and response to etanercept. Eur J Pediatr 167:1421-5 (2008) PMID:18408954 [description, gene]
